MNXR196212: 1-O-feruloyl-beta-D-glucose:amaranthin feruloyltransferase

Reaction: D-glucose + Celosianin II = amaranthin + 1-O-[(E)-feruloyl]-beta-D-glucose
Mass and charge balanced.
EC numbers: 2.3.1; 2.3.1.-

The same reaction in each source database:
- KEGG R08819 (1-O-feruloyl-beta-D-glucose:amaranthin feruloyltransferase): Amaranthin + 1-O-Feruloyl-beta-D-glucose <=> Celosianin II + D-Glucose
- MetaCyc RXN-8493: amaranthin + 1-O-feruloyl-beta-D-glucose => celosianin II + D-glucopyranose
